Reaction: trans,octa-cis-decaprenyl phosphate (MNXM1371455) + phosphate (MNXM9) = (E,E,E,E,E,E,E,Z,Z) Decaprenyl diphosphate (MNXM91129) + H2O (WATER)
Not balanced or not checked.
Compounds:
- trans,octa-cis-decaprenyl phosphate (MNXM1371455; chebi:65079), C50H81O4P, charge -2, SMILES CC(C)=CCC/C(C)=C/CC/C(C)=C\CC/C(C)=C\CC/C(C)=C\CC/C(C)=C\CC/C(C)=C\CC/C(C)=C\CC/C(C)=C\CC/C(C)=C\COP(=O)([O-])[O-]
- phosphate (MNXM9; chebi:43474), HO4P, charge -2, SMILES [H]OP(=O)([O-])[O-]
- (E,E,E,E,E,E,E,Z,Z) Decaprenyl diphosphate (MNXM91129; biggM:decdp_tb)
- H2O (WATER; mnx:WATER), H2O, charge 0, SMILES [H]O[H]

The same reaction in each source database:
- BiGG: H+ + Phosphate + (E,E,E,E,E,E,E,Z,Z) decaprenyl phosphate = H2O H2O + (E,E,E,E,E,E,E,Z,Z) Decaprenyl diphosphate

Names: Decaprenyl-diphosphatase

Source identifiers: BiGG DCPDP
MetaNetX MNXR97187
